Caption: Enterocin and wailupemycin biosynthesis. (A) Organization of the enterocin and wailupemycin gene cluster, the first completed marine natural product biosynthetic gene cluster. (B) Elucidation of this gene cluster allowed in vitro and in vivo studies of the function of cluster genes and the encoded enzymes, supporting the current pathway for enterocin and wailupemycin biosynthesis.,,-
Paper: A sea of biosynthesis: marine natural products meet the molecular age. Amy L. Lane, et al. Nat Prod Rep. ;28(2):411-428. PMC3101795, F1
Pathway figure: Enterocin and wailupemycin biosynthesis
